Reaction: Hexanoyl-CoA + Electron-transferring flavoprotein <-> trans-Hex-2-enoyl-CoA + Reduced electron-transferring flavoprotein (SABIO-RK)